Biosynthesis of cholesterol and its derivatives
Roles of Farnesyl-Diphosphate Farnesyltransferase 1 in Tumour and Tumour Microenvironments. Nguyen Thi Ha, et al. Cells. 2020 Nov;9(11):2352. PMC7693003, F1

Biosynthesis of cholesterol and its derivatives. Squalene synthase (FDFT1) is the critical enzyme for the synthesis of sterols, and ultimately cholesterol. This enzyme plays an essential role in directing intermediates to either sterol or nonsterol branches of this metabolic pathway [,].

Text mining of the figure suggests these Homo sapiens genes: FDFT1, RAC1, RHOA, CDC42
